Reaction: L-cysteine:[enzyme]-cysteine sulfurtransferase
KEGG reaction R07460

[Equation]
[Enzyme]-cysteine + L-Cysteine <=> [Enzyme]-S-sulfanylcysteine + L-Alanine

[Compounds]
L-Alanine (C00041, C3H7NO2)
L-Cysteine (C00097, C3H7NO2S)
[Enzyme]-cysteine (C15811, C4H6N2O2SR2)
[Enzyme]-S-sulfanylcysteine (C15812, C4H6N2O2S2R2)

[Substrate-product pairs]
L-Alanine / L-Cysteine (RC01789)
[Enzyme]-cysteine / [Enzyme]-S-sulfanylcysteine (RC02313)

[Pathways]
Thiamine metabolism (map00730)
Metabolic pathways (map01100)
Biosynthesis of cofactors (map01240)

[Enzymes]
cysteine desulfurase (EC 2.8.1.7)

[Orthologs]
cysteine desulfurase (iscS, NFS1, K04487): human NFS1; budding yeast NFS1; Arabidopsis NFS1; E. coli iscS

[Comment]
[Enzyme] is the enzyme itself.

[Cross-references]
RHEA: 17460
